Text mining of the figure suggests these Homo sapiens genes: NEAT1, CGAS, IRF3, MALAT1, STAT4, IL21, STAT3, IFNR, AR, CXCL9, CASP3, CASP9, C5, CST1, MIR21, CXCL10

Caption: A hypothetical model for the role of lncRNAs in rheumatoid diseases. Lnc-DC was down-regulated in the plasma of SLE. Lnc-DC regulates the expression of STAT3 which plays a crucial role in Th17 differentiation. The downregulation of lnc-DC in SLE might regulate Th17 cell differentiation and thus involved in the pathogenesis of SLE. MALAT1 increases the expression of caspase3 and caspase9 and promotes the apoptosis of RAFLS cells in RA. MALAT1 is involved in the regulation of expression of E2F1 and thus the cell growth and apoptosis. Also, MALAT1 can inhibit the activity of PI3K and thus suppress the proliferation of RAFLS in RA. Th9 cells can produce IL-9 which promoting the activity of PI3K in RAFLs. The expression level of MALAT1 was increased in SLE and its expression was correlated with the expression of IL-21 and SIRT1 signaling in SLE. MALAT1 can affect the expression of IFI44 which was identified as one of the classifier genes to differentiate pSS from healthy controls. NEAT1 was up-regulated in monocyte of SLE patients with unknown mechanism. NEAT1 targeted to MAKP pathway in SLE. TMEVPG can regulate the expression of INF-γ which inducing the expression of CXCL9 and CXCL10 and thus involve in the pathogenesis of SLE and pSS. Gas5 is down-regulated in CD4 T and B cells of patients with RA and patients with SLE. mammalian target of rapamycin (mTOR)can induce the accumulation of GAS5 during growth arrest of cells. GAS5 can induce cell cycler arrest at the G0/G1 phase by inhibiting the transcription of gene such as glucocorticoid receptor and androgen. GAS5 also acted as microRNA sponge to absorb and quench microRNA like miR-21 which is essentially involved in promoting Th17 cell differentiation and contribute to pathogenesis of many autoimmune diseases. lncRNA C5T1, located in a susceptibility locus of RA, positively regulate the expression of C5 which has been suggested to play an essential role in pathogenesis of RA and its animal models. The yellow color indicates lncRNAs, the blue color indicates the molecular interacted with lncRNAs, and the red color indicated the cells that lncRNAs function. The dash arrows indicate the interaction was predicted and the solid arrows indicates the interaction were confirmed by related assay.
Paper: The Role of Long Non-coding RNAs in the Pathogenesis of RA, SLE, and SS. Yunzhen Gao, et al. Front Med (Lausanne). 2018;5:193. PMC6038710, F3
Pathway figure: Hypothetical model for the role of lncRNAs in rheumatoid diseases
